Antibiotic biosynthesis in Streptomyces alboniger

Class: Antibiotic biosynthesis

Member: O-demethylpuromycin-O-methyltransferase, gene dmpM, UniProt P42712, EC 2.1.1.38
  O-demethylpuromycin + S-adenosyl-L-methionine => puromycin + S-adenosyl-L-homocysteine + H(+) [RHEA:22280] PMID:1211926, PMID:5773275
  Regulation: Activity is inhibited by puromycin and N-acetylpuromycin.
  Evidence for the pathway: experimental (PMID:5773275)
Member: Puromycin N-acetyltransferase, gene pac, UniProt P13249, EC 2.3.1.-
  Regulation: Inhibited by the -SH group reagents Cu(2+) and Hg(2+).
  Function: Acetyltransferase involved in the biosynthesis of the antibiotic puromycin (Probable). The enzyme can acetylate puromycin, which leads to its inactivation (PubMed:33664348, PubMed:4092057). It can also acetylate O-demethylpuromycin and chryscandin, a puromycin analog (PubMed:4092057). N6,N6,O-tridemethylpuromycin could be the physiological substrate in puromycin biosynthesis (PubMed:4092057).
  Evidence for the pathway: curator inference (PMID:4092057)
